SynGO synapse annotation of Senp6
GO-CAM causal activity model. Organism: Mus musculus.
Rationale: "Next, we performed a similar analysis for SENP6. For its localization, we co-stained cultured hippocampal neurons with antibodies against SENP6, MAP2, and synaptophysin. ... We next analyzed the co-localization between SENP6 and synaptophysin with profile analysis using two different antibodies (Figure 2D and Supplemental Figure S2A). We quantified the co-localization by Mander's coefficients and Pearson's correlation coefficients, and we obtained, for both, values between 0 and 0.6, to suggest a partial overlap of signals (Figure 2E,F). We next performed a similar analysis to determine the co-localization of SENP6 with drebrin. We started with confocal microscopy (Figure 2G); next, we performed 3D-SIM analysis (Figure 2H,I and Supplemental Figure S2B) to determine the profile analysis of co-localization (Figure 2J) and Mandel's and Pearson's coefficients (Figure 2K,L). We obtained values similar to SENP6 and synaptophysin co-localization. Overall, these data indicate the co-localization of SENP6 with both presynaptic and post-synaptic markers.". Experimental description: M&M: "Primary hippocampal neurons were prepared as previously described by Colnaghi et al., 2019 [36]. Briefly, the dissected hippocampi were obtained from two-day-old CD1 mice." antibodies: SENP1 (C-12, Santa Cruz, sc-271360) SENP6 (79-M, Santa Cruz, sc-100585) SENP7 (E-8, Santa Cruz, sc-373821) microtubule-associated protein 2 (Map2) (Abcam, AB5392) synaptophysin (Synaptic System, GmbH101002) drebrin (Vinci-Biochem, BSR-M05530)

Annotated activities:
1. activity of Senp6 [cell-based assay, immunodetection assay, super-resolution microscopy: PMID 33113832]
   occurs in: postsynaptic cytosol (part of hippocampal formation) [PMID 33113832]

Gene products: Senp6